itpr3 (ZFIN:ZDB-GENE-070605-1)
Organism: Danio rerio
Type: Gene Ontology causal activity model

Annotated activities:
- itpr3 acts causally upstream of or within skeletal system development [PMID 28835471]
- itpr3 acts causally upstream of or within embryonic skeletal system development [PMID 28835471]